ADCY6
Type: protein
Organism: Homo sapiens
Identifier: O43306
Protein name: Adenylate cyclase type 6

Curated causal relations that act on it:
1. NF1 (Neurofibromin) up-regulates ADCY6 (indirect).
  Evidence (PMID 24431436; Homo sapiens, neuron): Nf1encodes neurofibromin, a protein with multiple functions including ras inactivation (ras gtpase-activating protein or rasgap) and adenylyl cyclase (ac) activation
2. GNAI1 (Guanine nucleotide-binding protein G(i) subunit alpha-1) down-regulates the activity of ADCY6 by binding.
  Evidence (PMID 8119955; Spodoptera frugiperda, SF-9 cell): Types V and VI adenylyl cyclase are most sensitive to inhibition by Gnai1, Gnai2, and Gnai3
3. GNAI2 (Guanine nucleotide-binding protein G(i) subunit alpha-2) down-regulates the activity of ADCY6 by binding.
  Evidence (PMID 8119955; Spodoptera frugiperda, SF-9 cell): Types V and VI adenylyl cyclase are most sensitive to inhibition by Gnai1, Gnai2, and Gnai3
4. GNAI3 (Guanine nucleotide-binding protein G(i) subunit alpha-3) down-regulates the activity of ADCY6 by binding.
  Evidence (PMID 8119955; Spodoptera frugiperda, SF-9 cell): Types V and VI adenylyl cyclase are most sensitive to inhibition by Gnai1, Gnai2, and Gnai3
5. GNB/GNG (complex: GNG2, GNB1) down-regulates the activity of ADCY6 by binding.
  Evidence (PMID 9707174; Chlorocebus aethiops, COS-7 cell): These results demonstrate that adenylyl cyclase types V and Vi are inhibited by Gbetagamma dimers.